Organism: Homo sapiens
Source: UniProt tissue, tissue

Members (3):
- BOLL, SLC25A31, TSPY1

Category: Spermatogonial cells